Possible Homo sapiens genes, matched automatically to the figure's text: SLC2A4, INSR, SOS2, GAB1, PIK3CA, PIK3R3, PIK3CB, PIK3C3, MAPK8, MAP3K2, RPS6KB1, MAP3K7, MAP4K3, TBC1D4, RHOQ, SORBS1, PRKAA2, PTPN11

Caption: The insulin signaling pathways were found to be significantly upregulated on the gene expression level using the program GenMAPP/MAPPFinder. Analysis criteria were set as described in the section. Underneath each section of the pathway, genes found to have an increased expression are depicted in red, and genes found to have a decreased expression are depicted in green. Figure adapted from GenMAPP.
Paper: Gene Expression in Skeletal Muscle Biopsies from People with Type 2 Diabetes and Relatives: Differential Regulation of Insulin Signaling Pathways. Jane Palsgaard, et al. PLoS One. 2009;4(8):e6575. PMC2719801, F3
Pathway figure: Gene Expression in Skeletal Muscle Biopsies from People with Type 2 Diabetes and Relatives: Differential Regulation of Insulin Signaling Pathways
